AGPS (Homo sapiens): relations recorded in KEGG
These relations were computed from reaction records, so a cited paper may support only one of the underlying steps.

AGPS catalyses a step that follows the step catalysed by GNPAT [PMID 8186247, 9459311, 9536089].